MNXR179322: DCTP-DEAM-RXN

Reaction: dCTP (MNXM360) = dUTP (MNXM452) + NH4(+) (MNXM729302)
Not balanced or not checked.

The same reaction in each source database:
- ModelSEED rxn30650 (DCTP-DEAM-RXN; reac_275): dCTP = NH3 + dUTP
